Glycerol degradation via glycerol kinase pathway in Salmonella agona (strain SL483)

Class: Polyol metabolism

Sub-pathway: sn-glycerol 3-phosphate from glycerol
Step 1 of 1: Glycerol kinase, gene glpK (SeAg_B4332), UniProt B5F0R7, EC 2.7.1.30
  glycerol + ATP = sn-glycerol 3-phosphate + ADP + H(+) [RHEA:21644]
  Regulation: Activity of this regulatory enzyme is affected by several metabolites. Allosterically and non-competitively inhibited by fructose 1,6-bisphosphate (FBP) and unphosphorylated phosphocarrier protein EIIA-Glc (III-Glc), an integral component of the bacterial phosphotransferase (PTS) system.
  Evidence for the pathway: by sequence model

Sub-pathway: glycerone phosphate from sn-glycerol 3-phosphate (anaerobic route)
Step 1 of 1: Anaerobic glycerol-3-phosphate dehydrogenase subunit B, gene glpB (SeAg_B2421), UniProt B5EYX0, EC 1.1.5.3
  a quinone + sn-glycerol 3-phosphate = dihydroxyacetone phosphate + a quinol [RHEA:18977]
  Cofactors: FMN
  Function: Conversion of glycerol 3-phosphate to dihydroxyacetone. Uses fumarate or nitrate as electron acceptor.
  Evidence for the pathway: by sequence model
